thyroid hormone metabolism II (via conjugation and/or degradation) (MetaCyc pathway)

15 reactions in ModelSEED biochemistry, ordered through shared intermediates.

1. 3-iodothyronamine => 3,3',5,5'-tetraiodo-L-thyronine
  RXN-10612.c, rxn20971
2. UDPglucuronate + 3,3',5,5'-tetraiodo-L-thyronine => UDP + H+ + L-thyroxine phenolic beta-D-glucuronide
  RXN-10606.c, rxn20964; EC 2.4.1.17; dG'0 -17.3 +/- 0.5 kcal/mol (eQuilibrator)
3. T0AM => T3
  RXN-10613.c, rxn20972
4. UDPglucuronate + T3 => UDP + H+ + 3,5,3'-triiodo-L-thyronine phenolic beta-D-glucuronide
  RXN-10607.c, rxn20965; EC 2.4.1.17; dG'0 -17.5 +/- 0.5 kcal/mol (eQuilibrator)
5. Adenosine 3-5-bisphosphate + H+ + L-tyrosine, O-(3,5-diiodo-4-(sulfooxy)phenyl)-3,5-diiodo- => 3-phosphoadenylylsulfate + 3,3',5,5'-tetraiodo-L-thyronine
  RXN-10614.c, rxn20973; EC 2.8.2.1
6. UDPglucuronate + 3,3',5,5'-tetraiodo-L-thyronine <=> UDP + H+ + L-thyroxine acyl beta-D-glucuronide
  RXN-10608.c, rxn20966; EC 2.4.1.17
7. Adenosine 3-5-bisphosphate + H+ + (2S)-2-amino-3-{3,5-diiodo-4-[3-iodo-4-(sulfooxy)phenoxy]phenyl}propanoic acid => 3-phosphoadenylylsulfate + T3
  RXN-10615.c, rxn20974; EC 2.8.2.1
8. UDPglucuronate + T3 <=> UDP + H+ + 3,5,3'-triiodo-L-thyronine acyl beta-D-glucuronide
  RXN-10609.c, rxn20967; EC 2.4.1.17
9. 3,3',5,5'-tetraiodo-L-thyronine => TA4
  RXN-10610.c, rxn20969
10. UDPglucuronate + TA4 => UDP + H+ + tetraiodothyroacetate ether glucuronide
  RXN-10616.c, rxn20975; EC 2.4.1.17; dG'0 -17.4 +/- 0.5 kcal/mol (eQuilibrator)
11. T3 => 3,3',5-triiodothyroacetate
  RXN-10611.c, rxn20970
12. UDPglucuronate + 3,3',5-triiodothyroacetate <=> UDP + triiodothyroacetate ester glucuronide
  RXN-10618.c, rxn20979; EC 2.4.1.17; dG'0 3.6 +/- 0.7 kcal/mol (eQuilibrator)
13. UDPglucuronate + TA4 <=> UDP + tetraiodothyroacetate ester glucuronide
  RXN-10617.c, rxn20977; EC 2.4.1.17; dG'0 3.6 +/- 0.7 kcal/mol (eQuilibrator)
14. UDPglucuronate + 3,3',5-triiodothyroacetate => UDP + H+ + triiodothyroacetate ether glucuronide
  RXN-10619.c, rxn20981; EC 2.4.1.17; dG'0 -17.9 +/- 0.5 kcal/mol (eQuilibrator)
15. H+ + I- + T3 + Acceptor <=> Donor-H2 + 3,3',5,5'-tetraiodo-L-thyronine
  diiodothyronine 5'-deiodinase [ambiguous], rxn27329; EC 1.97.1.10

Classes: Thyroid Hormone Metabolism; Hormone Degradation; Degradation/Utilization/Assimilation